Automatic matches of the figure's words to Homo sapiens gene names (unchecked): GC, IL1B, TLR4, MMP1, TLR2, CD36
Automatic matches of the figure's words to Mus musculus gene names (unchecked): Gc, Saa, Tlr4, Tlr2, Cd36

Caption: A-SAA is probably mainly due to the passive diffusion process from blood into the joint cavity. However, A-SAA expression in joints may also arise from primary chondrocytes, FLS and preadipocytes under glucocorticoid treatment, from dedifferentiated chondrocytes under spontaneous release and from preadipocytes and adipose synovium under IL-1β treatment. Glucocorticoid-induced A-SAA expression is GR-dependent and can be downregulated in the presence of PPAR-γ agonists (genistein and rosiglitazone) or under the control of TGF-β, with ALK1 as a stimulatory pathway and ALK5 as an inhibitory pathway. Spontaneous secretion of A-SAA by dedifferentiated chondrocytes can also be inhibited by TGF-β. TLR4 can mediate A-SAA-induced cytokines and MMPs expression in both primary chondrocytes and FLS, and be selectively inhibited by TAK242. * Ref .
Paper: Acute-Phase Serum Amyloid A in Osteoarthritis: Regulatory Mechanism and Proinflammatory Properties. Dominique de Seny, et al. PLoS One. 2013;8(6):e66769. PMC3680431, F7
Pathway figure: Acute-Phase Serum Amyloid A in Osteoarthritis: Regulatory Mechanism and Proinflammatory Properties
